St13 (MGI:MGI:1917606)
GO-CAM causal activity model. Organism: Mus musculus.

Annotated activities:
- St13 acts causally upstream of or within response to bacterium [expression pattern: PMID 23012479]